WB:WBGene00000014
GO-CAM causal activity model. Organism: Caenorhabditis elegans.

Activities:
1. activity of abf-3 [GO_REF:0000015]
   part of: defense response to Gram-negative bacterium (part of innate immune response) [PMID 30250464]

Gene products: abf-3